DNA polymerase eta (gene POLH, UniProt Q8H2D5, HMDBP12798); also called Radiation-sensitive protein 30, Y-family DNA polymerase H, AtRAD30, AtPOLH

Organism: Arabidopsis thaliana
EC: 2.7.7.7
Specific function: Error-free DNA polymerase specifically involved in DNA repair. Plays an important role in translesion synthesis (TLS), where the normal high fidelity DNA polymerases cannot proceed and DNA synthesis stalls. Plays an important role in the repair of UV-induced pyrimidine dimers and confers resistance to ultraviolet light. Depending on the context, it inserts the correct base, but may cause base transitions and transversions. Forms a Schiff base with 5'-deoxyribose phosphate at abasic sites, but does not have lyase activity. Targets POLI to replication foci. Exhibits cyclobutane dimer nonmutagenic bypass activity in vitro.
Domains: IMS (PF00817), IMS_C (PF11799)

Reactions
Deoxynucleoside triphosphate + DNA(n) = Pyrophosphate + DNA(n + 1) (experimental data)

Associated metabolites
Cyclobutane; Schiff base

Gene Ontology
Biological process: response to radiation; error-prone translesion synthesis; response to UV-B; DNA replication; UV protection
Cellular component: nucleus; replication fork; site of double-strand break
Molecular function: metal ion binding; damaged DNA binding; DNA-directed DNA polymerase activity

References
PMID 16857217, PMID 18494853, PMID 10048488, PMID 11130714, PMID 27862469, PMID 14593172, PMID 15645454, PMID 18366182, PMID 18339443, PMID 21030509, PMID 21455019